Type: protein
Organism: Homo sapiens

Curated causal relations that act on it:
- WDR48 (WD repeat-containing protein 48) up-regulates the activity of [this protein] by binding.
  Evidence (PMID 18082604; Homo sapiens, HeLa cell): In vitro reconstitution of [this protein] deubiquitinating enzyme activity, using either ubiquitin-7-amido-4-methylcoumarin (Ub-AMC) or purified monoubiquitinated FANCD2 protein as substrates, demonstrates that UAF1 functions as an activator of [this protein]. UAF1 binding increases the catalytic turnover (kcat) but does not increase the affinity of the [this protein] enzyme for the substrate (KM).
- CDK1 (Cyclin-dependent kinase 1) up-regulates the activity of [this protein] by phosphorylation at Ser313 (ATSDTLEsPPKIIPK).
  Evidence (PMID 23116119; in vitro): In this study, we show that Ser313 phosphorylation in [this protein] is required for its interaction with UAF1 and for the stimulation of [this protein]'s activity. We further demonstrated that CDK1 is responsible for Ser313 phosphorylation, and protein phosphatase treatment of [this protein] can lead to inactivation of [this protein]/UAF1.

Regulated entity: USP1
Identifier: O94782
Protein name: Ubiquitin carboxyl-terminal hydrolase 1